An enzyme class
Reactions measured:
- Menadione + N-Methyldihydronicotinamide <-> 1-Methylnicotinamide + Menadiol
- 2,6-Dichloroindophenol + 1-(beta-D-Ribofuranosyl)-1,4-dihydronicotinamide <-> N-Ribosylnicotinamide + Reduced 2,6-dichlorophenolindophenol
- NADH + H+ + 2,6-Dichloroindophenol <-> NAD+ + Reduced 2,6-dichlorophenolindophenol
- Menadione + 1-(beta-D-Ribofuranosyl)-1,4-dihydronicotinamide <-> N-Ribosylnicotinamide + Menadiol
- 1-(beta-D-Ribofuranosyl)-1,4-dihydronicotinamide + Methyl red <-> N-Ribosylnicotinamide + Reduced methyl red
- 1-(beta-D-Ribofuranosyl)-1,4-dihydronicotinamide + 5-(Aziridin-1-yl)-2,4-dinitrobenzamide <-> N-Ribosylnicotinamide + 5-(Aziridin-1-yl)-4-(hydroxyamino)-2-nitrobenzamide
- 1-(beta-D-Ribofuranosyl)-1,4-dihydronicotinamide + 3-(4,5-Dimethylthiazolyl)-2,5-diphenyltetrazolium bromide <-> N-Ribosylnicotinamide + Reduced 3-(4,5-Dimethylthiazolyl)-2,5-diphenyltetrazolium bromide

EC 1.10.5.1, ribosyldihydronicotinamide dehydrogenase (quinone) (SABIO-RK enzyme)
Other names: 1-(beta-D-ribofuranosyl)-1,4-dihydronicotinamide:quinone oxidoreductase; NRH:quinone oxidoreductase 2; NQO2; NQO2; NAD(P)H:quinone oxidoreductase-2 (misleading); QR2; quinone reductase 2; N-ribosyldihydronicotinamide dehydrogenase (quinone); NAD(P)H:quinone oxidoreductase2 (misleading)
Class: Oxidoreductases > Acting on diphenols and related substances as donors > With a quinone or related compound as acceptor